Organism: Bacillus cereus (strain Q1)

Member: Formate--tetrahydrofolate ligase, gene fhs (BCQ_2085), UniProt B9IYP4, EC 6.3.4.3
  (6S)-5,6,7,8-tetrahydrofolate + formate + ATP = (6R)-10-formyltetrahydrofolate + ADP + phosphate [RHEA:20221]
  Evidence for the pathway: by sequence model
Member: Bifunctional protein FolD, gene folD (BCQ_3967), UniProt B9IXH4, EC 1.5.1.5, 3.5.4.9
  (6R)-5,10-methylene-5,6,7,8-tetrahydrofolate + NADP(+) = (6R)-5,10-methenyltetrahydrofolate + NADPH [RHEA:22812]
  (6R)-5,10-methenyltetrahydrofolate + H2O = (6R)-10-formyltetrahydrofolate + H(+) [RHEA:23700]
  Function: Catalyzes the oxidation of 5,10-methylenetetrahydrofolate to 5,10-methenyltetrahydrofolate and then the hydrolysis of 5,10-methenyltetrahydrofolate to 10-formyltetrahydrofolate.
  Evidence for the pathway: by sequence model
Member: Serine hydroxymethyltransferase, gene glyA (BCQ_5156), UniProt B9IRU8, EC 2.1.2.1
  (6R)-5,10-methylene-5,6,7,8-tetrahydrofolate + glycine + H2O = (6S)-5,6,7,8-tetrahydrofolate + L-serine [RHEA:15481]
  Cofactors: pyridoxal 5'-phosphate
  Location: Cytoplasm
  Evidence for the pathway: by sequence model

Pathway: tetrahydrofolate interconversion (one-carbon metabolism) in Bacillus cereus (strain Q1).
